MTF1: innate immunity interactions
Curated in InnateDB. Organism: Homo sapiens.

BRS3 interacts with MTF1 (physical association; BRS3 dna). unspecified method, PMID 17355223; electrophoretic mobility supershift assay, epithelial cell of lung, lung, PMID 17355223; chromatin immunoprecipitation assay, epithelial cell of lung, lung, PMID 17355223